5-dehydro-6-demethoxy-6-hydroxyfumagillol O-methyltransferase
KEGG ortholog K22571
Symbol: AF390-400, fmaD
EC: 2.1.1.387

## Reactions catalysed
* S-Adenosyl-L-methionine + 5-Dehydro-6-demethoxy-6-hydroxyfumagillol <=> S-Adenosyl-L-homocysteine + 5-Dehydrofumagillol (R13123)

## Pathways
* Biosynthesis of various antibiotics (map00998)
* Metabolic pathways (map01100)
* Biosynthesis of secondary metabolites (map01110)

## Modules
* Fumagillin biosynthesis, farnesyl-PP => fumagillin (M00969)

## Functional classification
* Enzymes > 2. Transferases > 2.1  Transferring one-carbon groups > 2.1.1  Methyltransferases > 2.1.1.387  5-dehydro-6-demethoxy-6-hydroxyfumagillol O-methyltransferase

## References
* Lin HC et al. Generation of complexity in fungal terpene biosynthesis: discovery of a multifunctional cytochrome P450 in the fumagillin pathway. J Am Chem Soc 136:4426-36 (2014) doi:10.1021/ja500881e
